PPWD1: pathway-derived functional interactions
Reactome functional interaction network. Organism: Homo sapiens.

PPWD1 acts on [catalysis, same complex, shared input] C9ORF78, CACTIN, DDX41, DHX8, FAM32A, FAM50A, LENG1, NKAP, PRKRIP1, PRPF18, SDE2, SLU7, STEEP1.
PPWD1 acts on [catalysis, shared input] CWF19L2, GCFC2, TFIP11.
PPWD1 acts on and is acted on by [catalysis, same complex, shared input] DHX15.
PPWD1 is acted on by [catalysis, same complex, shared input] ACIN1, ALYREF, AQR, BCAS2, BUD31, CCDC12, CDC40, CDC5L, CHERP, CRNKL1, CTNNBL1, CWC15, CWC22, DDX39B, DDX46, DDX5, EFTUD2, EIF4A3, FUS, GTF2F1, GTF2F2, HNRNPA1, HNRNPA2B1, HNRNPA3, HNRNPC, HNRNPD, HNRNPF, HNRNPH1, HNRNPH2, HNRNPK, HNRNPL, HNRNPM, HNRNPR, HNRNPU, HSPA8, ISY1, MTREX, NCBP1, NCBP2, PCBP1, PCBP2, PHF5A, PLRG1, PNN, POLR2A, POLR2B, POLR2C, POLR2D, POLR2E, POLR2F, POLR2G, POLR2H, POLR2I, POLR2J, POLR2K, POLR2L, PPIE, PPIL1, PPIL2, PPIL3, PQBP1, PRCC, PRPF19, PRPF8, PTBP1, PUF60, RBM10, RBM17, RBM22, RBMX, RNPS1, SAP18, SMNDC1, SNRNP200, SNRNP40, SNRPA1, SNRPB, SNRPB2, SNRPD1, SNRPD2, SNRPD3, SNRPE, SNRPF, SNRPG, SNRPN, SNW1, SRRM1, SRRM2, SRRT, SRSF1, SRSF10, SRSF11, SRSF12, SRSF2, SRSF3, SRSF4, SRSF5, SRSF6, SRSF7, SRSF8, SRSF9, TRA2B, U2SURP, WBP11, XAB2, YBX1, ZNF830.
PPWD1 is acted on by [catalysis, shared input] BUD13, CWC27, DDX42, DHX16, GPKOW, MFAP1, RBMX2, RNF113A, SF3A1, SF3A2, SF3A3, SF3B1, SF3B2, SF3B3, SF3B4, SF3B5, SF3B6, SNIP1.
PPWD1 is functionally linked, without direction, to [same complex, shared input] CASC3, CWC25, DHX35, DHX38, GPATCH1, MAGOH, MAGOHB, NSRP1, PPIG, PPIL4, RBM8A, SYF2, UPF3B, WDR70, YJU2.